L-leucine biosynthesis in Cereibacter sphaeroides (strain ATCC 17023 / DSM 158 / JCM 6121 / CCUG 31486 / LMG 2827 / NBRC 12203 / NCIMB 8253 / ATH 2.4.1.) (Rhodobacter sphaeroides)

Class: Amino-acid biosynthesis

Sub-pathway: L-leucine from 3-methyl-2-oxobutanoate
Step 2 of 4: 3-isopropylmalate dehydratase large subunit, gene leuC (RHOS4_24780), UniProt Q3IZI8, EC 4.2.1.33
  (2R,3S)-3-isopropylmalate = (2S)-2-isopropylmalate [RHEA:32287]
  Cofactors: [4Fe-4S] cluster
  Evidence for the pathway: by sequence model
Step 2 of 4: 3-isopropylmalate dehydratase small subunit, gene leuD (RHOS4_24760), UniProt Q3IZJ0, EC 4.2.1.33
  (2R,3S)-3-isopropylmalate = (2S)-2-isopropylmalate [RHEA:32287]
  Evidence for the pathway: by sequence model
Step 3 of 4: 3-isopropylmalate dehydrogenase, gene leuB (RHOS4_24730), UniProt Q3IZJ3, EC 1.1.1.85
  (2R,3S)-3-isopropylmalate + NAD(+) = 4-methyl-2-oxopentanoate + CO2 + NADH [RHEA:32271]
  Cofactors: Mg(2+), Mn(2+)
  Location: Cytoplasm
  Function: Catalyzes the oxidation of 3-carboxy-2-hydroxy-4-methylpentanoate (3-isopropylmalate) to 3-carboxy-4-methyl-2-oxopentanoate. The product decarboxylates to 4-methyl-2 oxopentanoate.
  Evidence for the pathway: by sequence model
